Biosynthesis/ acquisition of amino acids (part 2 of 2)

Organism: Bacillus subtilis 168
Source: SubtiWiki functional category

Genes and their functions (part 2 of 2):
- tcyC (BSU_03590): cystine and diaminopimelate uptake
   product: cystine and diaminopimelate ABC transporter, ATP-binding protein
   reaction: uptake of cystine and diaminopimelate [PMID 29995990]
   localization: attached to the membrane via tcyB [PMID 10092453]
- tcyJ (BSU_29380): cystine and cysteinopantetheine uptake
   product: cystine and cysteinopantetheine ABC transporter (binding protein)
   reaction: binding of cystine and cysteinopantetheine (for transport) [PMID 39194188]
   localization: attached to the membrane via tcyL-tcyM [PMID 10092453]
- tcyK (BSU_29370): cystine and cysteinopantetheine uptake
   product: cystine and cysteinopantetheine ABC transporter (binding protein)
   reaction: binding of cystine and cysteinopantetheine (for uptake) [PMID 39194188]
   localization: attached to the membrane via tcyL-tcyM [PMID 10092453]
- tcyL (BSU_29360): cystine and cysteinopantetheine uptake
   product: cystine and cysteinopantetheine ABC transporter (permease)
   reaction: uptake of cystine and cysteinopantetheine [PMID 39194188]
   localization: cell membrane [PMID 10092453]
- tcyM (BSU_29350): cystine and cysteinopantetheine uptake
   product: cystine and cysteinopantetheine ABC transporter (permease)
   reaction: uptake of cystine and cysteinopantetheine [PMID 39194188]
   localization: cell membrane [PMID 10092453]
- tcyN (BSU_29340): cystine and cysteinopantetheine uptake
   product: cystine and cysteinopantetheine ABC transporter (ATP-binding protein)
   reaction: hydrolysis of ATP for the uptake of cystine and cysteinopantetheine [PMID 39194188]
   localization: attached to the membrane via tcyL-tcyM [PMID 10092453]
- tcyP (BSU_09130): cystine and diaminopimelate uptake
   product: cystine and diaminopimelate transporter
   reaction: cystine-proton symporter [PMID 15262924]; transport of diaminopimelate [PMID 29995990]
   kinetics: K(m) = 0.6 myM cystine [PMID 15262924]
   localization: membrane associated [PMID 18763711]
- yxeM (BSU_39500): uptake and utilization of S-(2-succino)cysteine
   product: putative S-(2-succino)cysteine ABC transporter (binding protein)
   localization: associated to the membrane (via yxeN) [PMID 10092453]
- yxeN (BSU_39490): uptake and utilization of S-(2-succino)cysteine
   product: putative S-(2-succino)cysteine ABC transporter (permease)
   localization: cell membrane (according to UniProt)
- yxeO (BSU_39480): uptake and utilization of S-(2-succino)cysteine
   product: putative S-(2-succino)cysteine ABC transporter (ATP-binding protein)
   localization: cell membrane (according to UniProt)
- hom (BSU_32260): biosynthesis of methionine and threonine
   product: homoserine dehydrogenase (NADPH)
   EC: 1.1.1.3
   reaction: L-aspartate 4-semialdehyde + NAD(P)H+H+ => L-homoserine + NAD(P)+ [PMID 6786715]
   cofactors: NADPH [PMID 6786715]
- luxS (BSU_30670): methionine salvage
   product: S-ribosylhomocysteine lyase
   EC: 4.4.1.21
   reaction: S-(5-deoxy-D-ribos-5-yl)-L-homocysteine => (S)-4,5-dihydroxypentane-2,3-dione + L-homocysteine (according to UniProt)
   effectors: subject to feedback inhibition [PMID 19258532]
- metA (BSU_21910): biosynthesis of methionine
   product: homoserine O-succinyltransferase
   EC: 2.3.1.46
   reaction: acetyl-CoA + L-homoserine => CoA + O-acetyl-L-homoserine (according to UniProt)
- metC (BSU_11880): biosynthesis of methionine
   product: cystathionine beta-lyase
   EC: 4.4.1.8
   reaction: H2O + L,L-cystathionine => L-homocysteine + NH4+ + pyruvate (according to UniProt); S-substituted L-cysteine + H2O => thiol + NH4+ + pyruvate (according to UniProt)
   cofactors: PLP (according to UniProt)
   localization: cytoplasm (according to Swiss-Prot)
- metE (BSU_13180): biosynthesis of methionine
   product: methionine synthase
   EC: 2.1.1.14
   reaction: 5-methyltetrahydropteroyltri-L-glutamate + L-homocysteine => L-methionine + tetrahydropteroyltri-L-glutamate (according to UniProt)
   modification: phosphorylated on ser/ thr/ tyr [PMID 17726680], S-cysteinylation after diamide stress (C719) [PMID 17611193]; Cys719 and Cys730 are S-bacillithiolated by NaOCl stress in B. subtilis and other Bacillus species [PMID 21749987] [PMID 22938038]; MetE is generally most strongly S-bacillithiolated by NaOCl stress in B. subtilis and other Bacillus species [PMID 21749987] [PMID 22938038]
- metI (BSU_11870): biosynthesis of methionine
   product: O-succinylhomoserine lyase (L-cysteine, H2S, methanethiol, elimination)
   reaction: L-cysteine + O-acetyl-L-homoserine => acetate + H+ + L,L-cystathionine (according to UniProt); hydrogen sulfide + O-acetyl-L-homoserine => acetate + L-homocysteine (according to UniProt)
   cofactors: PLP (according to UniProt)
- metK (BSU_30550): S-adenosylmethionine synthesis
   product: S-adenosylmethionine synthetase
   EC: 2.5.1.6
   reaction: ATP + H2O + L-methionine => diphosphate + phosphate + S-adenosyl-L-methionine (according to UniProt)
   essential: yes
- metN (BSU_32750): methionine uptake
   product: methionine ABC transporter (ATP-binding protein)
   EC: 3.6.3.-
   localization: associated to the cell membrane, via metP [PMID 10092453, 18763711]
- metP (BSU_32740): methionine uptake
   product: methionine ABC transporter, permease
   reaction: uptake of methionine
   localization: cell membrane [PMID 10092453]
- metQ (BSU_32730): methionine uptake
   product: methionine ABC transporter (binding lipoprotein)
   reaction: binding of external methionine
   localization: associated to the cell membrane, via metP [PMID 10092453, 18763711]; extracellular (signal peptide) [PMID 18957862],  lipid modification as retention signal
- mtnA (BSU_13550): methionine salvage
   product: 5-methylthioribose-1-phosphate isomerase
   EC: 5.3.1.23
   reaction: S-methyl-5-thio--D-ribose 1-phosphate => 5-methylsulfanyl-D-ribulose 1-phosphate (according to UniProt)
   modification: phosphorylated on Arg-80 and Arg-298 [PMID 22517742]
- mtnB (BSU_13610): methionine salvage
   product: methylthioribulose-1-phosphate dehydratase
   EC: 4.2.1.109
   reaction: 5-methylsulfanyl-D-ribulose 1-phosphate => 5-methylsulfanyl-2,3-dioxopentyl phosphate + H2O (according to UniProt)
- mtnD (BSU_13620): methionine salvage
   product: 1,2,-dihydroxy-3-keto-5-methylthiopentene dioxygenase
   reaction: 1,2-dihydroxy-5-(methylsulfanyl)pent-1-en-3-one + O2 => 3-(methylsulfanyl)propanoate + CO + formate + 2 H+ (according to UniProt); 1,2-dihydroxy-5-(methylsulfanyl)pent-1-en-3-one + O2 => 4-methylsulfanyl-2-oxobutanoate + formate + 2 H+ (according to UniProt)
- mtnE (BSU_13580): methionine salvage
   product: glutamine transaminase
   reaction: 2-ketomethylthiobutyrate + glutamine -- 2-ketoglutaramate + methionine [PMID 24837359]
   cofactors: PLP
- mtnK (BSU_13560): methionine salvage
   product: 5-methylthioribose kinase
   EC: 2.7.1.100
   reaction: ATP + S-methyl-5-thio-D-ribose => ADP + H+ + S-methyl-5-thio--D-ribose 1-phosphate (according to UniProt)
   modification: phosphorylated on Arg-80 OR Arg-82 and Arg-365 [PMID 22517742]
   localization: membrane associated [PMID 18763711]
- mtnN (BSU_27270): methionine salvage
   product: methylthioadenosine nucleosidase
   EC: 3.2.2.9
   reaction: H2O + S-adenosyl-L-homocysteine => adenine + S-(5-deoxy-D-ribos-5-yl)-L-homocysteine (according to UniProt); H2O + S-methyl-5'-thioadenosine => adenine + S-methyl-5-thio-D-ribose (according to UniProt)
- mtnU (BSU_13570): methionine salvage
   product: omega-amidase
   reaction: 2-ketoglutaramate + H2O --→ 2-oxoglutarate + NH3 [PMID 24837359]
- mtnW (BSU_13590): methionine salvage
   product: 2,3-diketo-5-methylthiopentyl-1-phosphate enolase
   reaction: 5-methylsulfanyl-2,3-dioxopentyl phosphate => 2-hydroxy-5-methylsulfanyl-3-oxopent-1-enyl phosphate (according to UniProt)
- mtnX (BSU_13600): methionine salvage
   product: 2-hydroxy-3-keto-5-methylthiopentenyl-1-phosphate phosphatase
   reaction: 2-hydroxy-5-methylsulfanyl-3-oxopent-1-enyl phosphate + H2O => 1,2-dihydroxy-5-(methylsulfanyl)pent-1-en-3-one + phosphate (according to UniProt)
- patB (BSU_31440): biosynthesis of methionine
   product: cystathione-beta-lyase
   EC: 4.4.1.8
   reaction: H2O + L,L-cystathionine => L-homocysteine + NH4+ + pyruvate (according to UniProt)
   cofactors: PLP (according to UniProt)
- ybgG (BSU_02410): biosynthesis of methionine
   product: homocysteine methyltransferase
   reaction: S-methyl-L-methionine + L-homocysteine => 2 L-methionine (according to UniProt)
   cofactors: Zn2+ (according to UniProt)
- yitJ (BSU_11010): methionine biosynthesis, tetrahydrofolate interconversion
   product: bifunctional homocysteine S-methyltransferase/5,10-methylenetetrahydrofolate reductase
   EC: 2.1.1.13
   reaction: S-methyl-L-methionine + L-homocysteine => 2 L-methionine (according to UniProt); 5-methyltetrahydrofolate + NAD(P)+ => 5,10-methylenetetrahydrofolate + NAD(P)H (according to UniProt)
   cofactors: FAD (according to UniProt); Zn2+ (according to UniProt)
   localization: membrane associated [PMID 18763711]
- yoaD (BSU_18560): methionine biosynthesis
   reaction: YoaD is likely to convert 3-phosphoglycerate to serine for use in methionine biosynthesis (based on S-box regulation)
- yxjG (BSU_38960): unknown
   product: putative methionine synthase
   modification: S-bacillithiolation upon hypochlorite stress on Cys-346 [PMID 21749987]
- yxjH (BSU_38950): unknown
   product: putative methionine synthase
- bcaP (BSU_09460): uptake of branched-chain amino acids, threonine, serine, and asparagine
   product: amino acid transporter
   reaction: high affinity uptake of isoleucine and valine [PMID 25645558], (symport with H+); uptake of threonine [PMID 32743959], (symport with H+); uptake of serine [PMID 32743959], (symport with H+); uptake of asparagine [PMID 38193659], (symport with H+); uptake of diaminopropionic acid [PMID 38470260], (symport with H+)
   localization: cell membrane [PMID 18763711]
- braB (BSU_29600): uptake of branched-chain amino acids
   product: branched-chain amino acid transporter
   reaction: high affinity uptake of isoleucine and valine [PMID 25645558]
   localization: cell membrane [PMID 39869651]
- brnQ (BSU_26690): uptake of valine and isoleucine
   product: branched-chain amino acid transporter
   reaction: high affinity uptake of isoleucine and valine [PMID 25645558]
- ilvA (BSU_21770): biosynthesis of branched-chain amino acids
   product: threonine dehydratase
   EC: 4.3.1.19
   reaction: L-threonine => 2-oxobutanoate + NH4+ (according to UniProt)
   cofactors: PLP (according to UniProt)
- ilvB (BSU_28310): biosynthesis of branched-chain amino acids
   product: acetolactate synthase (large subunit)
   EC: 2.2.1.6
   reaction: H+ + 2 pyruvate => (2S)-2-acetolactate + CO2 (according to UniProt)
   cofactors: FAD (according to UniProt); TPP (according to UniProt)
   modification: phosphorylated on Arg-297 [PMID 22517742]
- ilvC (BSU_28290): biosynthesis of branched-chain amino acids and coenzyme A
   product: ketol-acid reductoisomerase (2-acetolactate, ketopantoate)
   EC: 1.1.1.86
   reaction: (2R)-2,3-dihydroxy-3-methylbutanoate + NADP+ => (2S)-2-acetolactate + H+ + NADPH (according to UniProt); (2R,3R)-2,3-dihydroxy-3-methylpentanoate + NADP+ => (S)-2-ethyl-2-hydroxy-3-oxobutanoate + H+ + NADPH (according to UniProt); ketopantoate + H+ + NADPH => (R)-pantoate + NADP+ [PMID 39194188]
   modification: phosphorylated on Arg-298 [PMID 22517742]; phosphorylated on Ser-338 [PMID 20509597]
- ilvD (BSU_21870): biosynthesis of branched-chain amino acids
   product: dihydroxy-acid dehydratase (2,3-dihydroxy-3-methylbutyrate, 2,3-dihydroxy-3-methylpentanoate)
   EC: 4.2.1.9
   reaction: 2,3-dihydroxy-3-methylbutyrate => 3-methyl-2-oxobutyrate + H2O(according to UniProt)
   cofactors: Fe-S cluster [PMID 29292548]
- ilvE (BSU_02390): biosynthesis of branched-chain amino acids
   product: branched-chain amino acid aminotransferase
   EC: 2.6.1.42
   reaction: 2-oxoglutarate + L-leucine => 4-methyl-2-oxopentanoate + L-glutamate (according to UniProt); 2-oxoglutarate + L-isoleucine => (S)-3-methyl-2-oxopentanoate + L-glutamate (according to UniProt); 2-oxoglutarate + L-valine => 3-methyl-2-oxobutanoate + L-glutamate (according to UniProt)
   cofactors: PLP
- ilvH (BSU_28300): biosynthesis of branched-chain amino acids
   product: acetolactate synthase (small subunit)
   EC: 2.2.1.6
   reaction: H+ + 2 pyruvate => (2S)-2-acetolactate + CO2 (according to UniProt)
   effectors: subject to feedback inhibition by valine [PMID 29981237]
- ilvK (BSU_38550): biosynthesis of branched-chain amino acids
   product: branched-chain amino acid aminotransferase
   EC: 2.6.1.42
   reaction: 2-oxoglutarate + L-leucine => 4-methyl-2-oxopentanoate + L-glutamate (according to UniProt); 2-oxoglutarate + L-isoleucine => (S)-3-methyl-2-oxopentanoate + L-glutamate (according to UniProt); 2-oxoglutarate + L-valine => 3-methyl-2-oxobutanoate + L-glutamate (according to UniProt)
   cofactors: PLP
   modification: S-cysteinylation after diamide stress (C104) [PMID 17611193]
- leuA (BSU_28280): biosynthesis of leucine
   product: 2-isopropylmalate synthase
   EC: 2.3.3.13
   reaction: 3-methyl-2-oxobutanoate + acetyl-CoA + H2O => (2S)-2-isopropylmalate + CoA + H+ (according to UniProt)
   localization: cytoplasm (according to UniProt); membrane [PMID 18763711]
- leuB (BSU_28270): biosynthesis of leucine
   product: 3-isopropylmalate dehydrogenase
   EC: 1.1.1.85
   reaction: (2R,3S)-3-isopropylmalate + NAD+ => 4-methyl-2-oxopentanoate + CO2 + NADH (according to UniProt)
   modification: phosphorylated on Arg-4 [PMID 22517742]
- leuC (BSU_28260): biosynthesis of leucine
   product: 3-isopropylmalate dehydratase (large subunit)
   EC: 4.2.1.33
   reaction: (2R,3S)-3-isopropylmalate => (2S)-2-isopropylmalate (according to UniProt)
   cofactors: Fe-S cluster [PMID 29292548]
   modification: phosphorylated on Arg-81 [PMID 22517742]
- leuD (BSU_28250): biosynthesis of leucine
   product: 3-isopropylmalate dehydratase (small subunit)
   EC: 4.2.1.33
   reaction: (2R,3S)-3-isopropylmalate => (2S)-2-isopropylmalate (according to UniProt)
- yabJ (BSU_00480): deamination of reactive intermediates generated in isoleucine biosynthesis
   product: 2-iminobutanoate/2-iminopropanoate deaminase
   reaction: release of ammonia from reactive enamine/imine intermediates of the pyridoxal 5'-phosphate-dependent threonine dehydratase (ilvA) [PMID 22094463]; 2-iminobutanoate + H2O = 2-oxobutanoate + NH3 [PMID 22094463]; 2-iminopropanoate + H2O = pyruvate + NH3 [PMID 22094463]
   localization: cytoplasm (according to UniProt)
- aroA (BSU_29750): biosynthesis of aromatic amino acids
   product: 3-deoxy-D-arabino-heptulosonate 7-phosphate synthase /
   EC: 2.5.1.54
   reaction: D-erythrose 4-phosphate + H2O + phosphoenolpyruvate => 7-phospho-2-dehydro-3-deoxy-D-arabino-heptonate + phosphate (according to UniProt); chorismate => prephenate (according to UniProt)
   effectors: subject to feedback inhibition [PMID 19258532]
   modification: phosphorylation on Ser-2 [PMID 17218307]; phosphorylation on Thr-4 [PMID 17726680]; phosphorylated on Arg-45 and Arg-301 [PMID 22517742]; Cys126 is S-bacillithiolated by NaOCl stress in B. subtilis and other Bacillus species [PMID 22938038]
- aroB (BSU_22700): biosynthesis of aromatic amino acids
   product: 3-dehydroquinate synthase
   EC: 4.2.3.4
   reaction: 7-phospho-2-dehydro-3-deoxy-D-arabino-heptonate => 3-dehydroquinate + phosphate (according to UniProt)
   localization: cytoplasm (according to Swiss-Prot)
- aroC (BSU_23080): biosynthesis of aromatic amino acids
   product: 3-dehydroquinate dehydratase
   EC: 4.2.1.10
   reaction: 3-dehydroquinate => 3-dehydroshikimate + H2O (according to UniProt)
- aroD (BSU_25660): biosynthesis of aromatic amino acids
   product: shikimate dehydrogenase
   EC: 1.1.1.25
   reaction: NADP+ + shikimate => 3-dehydroshikimate + H+ + NADPH (according UniProt)
- aroE (BSU_22600): biosynthesis of aromatic amino acids
   product: 5-enolpyruvyl-shikimate-3-phosphate (EPSP) synthase
   EC: 2.5.1.19
   reaction: 3-phosphoshikimate + phosphoenolpyruvate => 5-O-(1-carboxyvinyl)-3-phosphoshikimate + phosphate (according to UniProt)
   effectors: inhibited by glyphosate [PMID 30666812]
   essential: yes
- aroF (BSU_22710): biosynthesis of aromatic amino acids
   product: chorismate synthase
   EC: 4.2.3.5
   reaction: 5-O-(1-carboxyvinyl)-3-phosphoshikimate => chorismate + phosphate (according to UniProt)
   cofactors: FAD (according to UniProt)
   modification: phosphorylated on Arg-127 [PMID 22517742]
   localization: cytoplasm (according to Swiss-Prot)
   essential: yes
- aroH (BSU_22690): biosynthesis of aromatic amino acids
   product: chorismate mutase (isozymes 1 and 2)
   EC: 5.4.99.5
   reaction: Chorismate => prephenate (according to UniProt)
- aroK (BSU_03150): biosynthesis of aromatic amino acids
   product: shikimate kinase
   EC: 2.7.1.71
   reaction: ATP + shikimate => ADP + shikimate 3-phosphate (according to UniProt)
   localization: cytoplasm (according to Swiss-Prot)
   essential: yes
- hisC (BSU_22620): biosynthesis of histidine and of aromatic amino acids
   product: histidinol-phosphate aminotransferase / tyrosine and phenylalanine aminotransferase
   EC: 2.6.1.9
   reaction: 2-oxoglutarate + L-histidinol phosphate => 3-(imidazol-4-yl)-2-oxopropyl phosphate + L-glutamate (according to UniProt)
   cofactors: PLP (according to UniProt)
- mtrB (BSU_22770): regulation of tryptophan biosynthesis(and translation) attenuation in the trp operon;repression of the folate operon
   product: tryptophan operon RNA-binding attenuation protein (TRAP)
   effectors: binding of tryptophan results RNA binding and thus in transcription termination
- pabA (BSU_00750): biosynthesis of folate and tryptophan
   product: para-aminobenzoate synthase (subunit B)/ anthranilate synthase (subunit II) glutamine amidotransferase (subunit B) and anthranilate synthase (subunit II)
   EC: 2.6.1.85
   reaction: chorismate + L-glutamine => anthranilate + pyruvate + L-glutamate (according to UniProt)
- pheA (BSU_27900): biosynthesis of phenylalanine
   product: prephenate dehydratase
   EC: 4.2.1.51
   reaction: H+ + prephenate => 3-phenylpyruvate + CO2 + H2O (according to UniProt)
   effectors: subject to feedback inhibtion by phenylalanine [PMID 4956345]
- rtpA (BSU_02530): regulation of tryptophan biosynthesis
   product: anti-TRAP
   cofactors: Zn2+ [PMID 39035014]
   localization: cytoplasm (according to Swiss-Prot)
- trpA (BSU_22630): biosynthesis of tryptophan
   product: tryptophan synthase (alpha subunit)
   EC: 4.2.1.20
   reaction: (1S,2R)-1-C-(indol-3-yl)glycerol 3-phosphate + L-serine => D-glyceraldehyde 3-phosphate + H2O + L-tryptophan (according to UniProt)
- trpB (BSU_22640): biosynthesis of tryptophan
   product: tryptophan synthase (beta subunit)
   EC: 4.2.1.20
   reaction: (1S,2R)-1-C-(indol-3-yl)glycerol 3-phosphate + L-serine => D-glyceraldehyde 3-phosphate + H2O + L-tryptophan (according to UniProt)
   cofactors: PLP (according to UniProt)
- trpC (BSU_22660): biosynthesis of tryptophan
   product: indole-3-glycerol-phosphate synthase
   EC: 4.1.1.48
   reaction: 1-(2-carboxyphenylamino)-1-deoxy-D-ribulose 5-phosphate + H+ => (1S,2R)-1-C-(indol-3-yl)glycerol 3-phosphate + CO2 + H2O (according to UniProt)
- trpD (BSU_22670): biosynthesis of tryptophan
   product: anthranilate phosphoribosyltransferase
   EC: 2.4.2.18
   reaction: diphosphate + N-(5-phospho-β-D-ribosyl)anthranilate => 5-phospho-α-D-ribose 1-diphosphate + anthranilate (according to UniProt)
- trpE (BSU_22680): biosynthesis of tryptophan
   product: anthranilate synthase (subunit I)
   EC: 4.1.3.27
   reaction: chorismate + L-glutamine => anthranilate + H+ + L-glutamate + pyruvate (according to UniProt)
   effectors: subject to feedback inhibtion by tryptophan [PMID 4956345]
- trpF (BSU_22650): biosynthesis of tryptophan
   product: phosphoribosylanthranilate isomerase
   EC: 5.3.1.24
   reaction: N-(5-phospho-β-D-ribosyl)anthranilate => 1-(2-carboxyphenylamino)-1-deoxy-D-ribulose 5-phosphate (according to UniProt)
- trpP (BSU_10010): tryptophan uptake
   product: S protein of tryptophan ECF transporter
   localization: cell membrane (according to UniProt)
- tyrA (BSU_22610): biosynthesis of tyrosine
   product: prephenate dehydrogenase
   EC: 1.3.1.12
   reaction: Prephenate + NAD+ => 4-hydroxyphenylpyruvate + CO2 + NADH (according to UniProt)
   cofactors: NAD+ (according to UniProt)
   effectors: subject to feedback inhibition by tyrosine [PMID 4956345]
- hisA (BSU_34880): biosynthesis of histidine
   product: phosphoribosylformimino-5-aminoimidazole carboxamide ribotide isomerase, homologue to HisF
   EC: 5.3.1.16
   reaction: 1-(5-phospho-β-D-ribosyl)-5-[(5-phospho-β-D-ribosylamino)methylideneamino]imidazole-4-carboxamide => 5-[(5-phospho-1-deoxy-D-ribulos-1-ylimino)methylamino]-1-(5-phospho-β-D-ribosyl)imidazole-4-carboxamide (according to UniProt)
   localization: cytoplasm (according to Swiss-Prot)
- hisB (BSU_34900): biosynthesis of histidine
   product: imidazoleglycerol-phosphate dehydratase
   EC: 4.2.1.19
   reaction: D-erythro-1-(imidazol-4-yl)glycerol 3-phosphate => 3-(imidazol-4-yl)-2-oxopropyl phosphate + H2O (according to UniProt)
   localization: cytoplasm (according to Swiss-Prot)
- hisC (BSU_22620): biosynthesis of histidine and of aromatic amino acids
   product: histidinol-phosphate aminotransferase / tyrosine and phenylalanine aminotransferase
   EC: 2.6.1.9
   reaction: 2-oxoglutarate + L-histidinol phosphate => 3-(imidazol-4-yl)-2-oxopropyl phosphate + L-glutamate (according to UniProt)
   cofactors: PLP (according to UniProt)
- hisD (BSU_34910): biosynthesis of histidine
   product: histidinol dehydrogenase
   EC: 1.1.1.23
   reaction: H2O + L-histidinol + 2 NAD+ => 3 H+ + L-histidine + 2 NADH (according to UniProt)
- hisF (BSU_34870): biosynthesis of histidine
   product: imidazole glycerol phosphate synthase (synthase subunit)
   reaction: 5-[(5-phospho-1-deoxy-D-ribulos-1-ylimino)methylamino]-1-(5-phospho--D-ribosyl)imidazole-4-carboxamide + L-glutamine => 5-amino-1-(5-phospho--D-ribosyl)imidazole-4-carboxamide + D-erythro-1-(imidazol-4-yl)glycerol 3-phosphate + H+ + L-glutamate (according to UniProt)
   localization: cytoplasm (according to Swiss-Prot)
- hisG (BSU_34920): biosynthesis of histidine
   product: ATP phosphoribosyltransferase
   EC: 2.4.2.17
   reaction: PRPP + ATP => phosphoribosyl-ATP + diphosphate (according to UniProt)
   localization: cytoplasm (according to Swiss-Prot)
- hisH (BSU_34890): biosynthesis of histidine
   product: imidazole glycerol phosphate synthase (glutaminase subunit)
   reaction: 5-[(5-phospho-1-deoxy-D-ribulos-1-ylimino)methylamino]-1-(5-phospho-β-D-ribosyl)imidazole-4-carboxamide + L-glutamine => 5-amino-1-(5-phospho-β-D-ribosyl)imidazole-4-carboxamide + D-erythro-1-(imidazol-4-yl)glycerol 3-phosphate + H+ + L-glutamate (according to UniProt); H2O + L-glutamine => L-glutamate + NH4+ (according to UniProt)
   localization: cytoplasm (according to Swiss-Prot)
- hisI (BSU_34860): biosynthesis of histidine
   product: phosphoribosyl-AMP cyclohydrolase /phosphoribosyl-ATP pyrophosphohydrolase
   EC: 3.5.4.19
   reaction: 1-(5-phospho-β-D-ribosyl)-ATP + H2O => 1-(5-phospho-β-D-ribosyl)-5'-AMP + diphosphate + H+ (according to UniProt); 1-(5-phospho-β-D-ribosyl)-5'-AMP + H2O => 1-(5-phospho-β-D-ribosyl)-5-[(5-phospho-β-D-ribosylamino)methylideneamino]imidazole-4-carboxamide (according to UniProt)
   localization: cytoplasm (according to Swiss-Prot)
- hisJ (BSU_29620): biosynthesis of histidine
   product: histidinol phosphate phosphatase
   EC: 3.1.3.15
   reaction: H2O + L-histidinol phosphate => L-histidinol + phosphate (according to UniProt)
- hutM (BSU_39390): histidine uptake
   product: histidine permease
   localization: cell membrane (according to UniProt)
- prs (BSU_00510): phosphoribosylpyrophosphate synthesis (biosynthesis of histidine)
   product: phosphoribosylpyrophosphate synthetase
   EC: 2.7.6.1
   reaction: ATP + D-ribose 5-phosphate => 5-phospho-α-D-ribose 1-diphosphate + AMP + H+ (according to UniProt)
   effectors: subject to feedback inhibition by two end products of purine biosynthesis, adenosine 5'-diphosphate (ADP) and guanosine 5'-diphosphate (GDP) [PMID 22083279]
   localization: cytoplasm (according to UniProt)
   essential: yes
- alaP (BSU_30530): uptake of D- and L-alanine and of ß-alanine
   product: alanine permease
   reaction: uptake of D- and L-alanine and of ß-alanine [PMID 38470260, 33155333]
   localization: Cell membrane (according to UniProt)
- alaT (BSU_31400): biosynthesis of L-alanine
   product: PLP-dependent L-alanine aminotransferase
   reaction: pyruvate + glutamate => L-alanine + 2-oxoglutarate [PMID 33155333]
- alr (BSU_04640): peptidoglycan biosynthesis
   product: alanine racemase
   EC: 5.1.1.1
   reaction: L-alanine => D-alanine (according to UniProt)
   essential: yes
- dat (BSU_09670): peptidoglycan precursor biosynthesis
   product: D-alanine aminotransferase
   EC: 2.6.1.21
   reaction: 2-oxoglutarate + D-alanine => D-glutamate + pyruvate (according to UniProt)
   cofactors: PLP (according to UniProt)
